References for The Outer Membrane LolAB Lipoprotein Insertion Apparatus (LolAB) Family (TC 1.B.46)

Lehman, K.M., K.L. May, J. Marotta, and M. Grabowicz. (2024). Genetic analysis reveals a robust and hierarchical recruitment of the LolA chaperone to the LolCDE lipoprotein transporter. mBio e0303923. [Epub: Ahead of Print]
Masuda, K., S. Matsuyama, and H. Tokuda. (2002). Elucidation of the function of lipoprotein-sorting signals that determine membrane localization. Proc. Natl. Acad. Sci. USA 99: 7390-7395.
Matsuyama, S., N. Yokota, and H. Tokuda. (1997). A novel outer membrane lipoprotein, LolB (HemM), involved in the LolA (p20)-dependent localization of lipoproteins to the outer membrane of Escherichia coli. EMBO J. 16: 6947-6955.
Matsuyama, S., T. Tajima, and H. Tokuda. (1995). A novel periplasmic carrier protein involved in the sorting and transport of Escherichia coli lipoproteins destined for the outer membrane. EMBO J. 14: 3365-3372.
Miyamoto, A., Si. Matsuyama, and H. Tokuda. (2001). Mutant of LolA, a lipoprotein-specific molecular chaperone of Escherichia coli, defective in the transfer of lipoproteins to LolB. Biochem. Biophys. Res. Commun. 287: 1125-1128.
Oguchi, Y., K. Takeda, S. Watanabe, N. Yokota, K. Miki, and H. Tokuda. (2008). Opening and closing of the hydrophobic cavity of LolA coupled to lipoprotein binding and release. J. Biol. Chem. 283: 25414-25420.
Okuda, S. and H. Tokuda. (2009). Model of mouth-to-mouth transfer of bacterial lipoproteins through inner membrane LolC, periplasmic LolA, and outer membrane LolB. Proc. Natl. Acad. Sci. USA 106: 5877-5882.
Okuda, S., S. Watanabe, and H. Tokuda. (2008). A short helix in the C-terminal region of LolA is important for the specific membrane localization of lipoproteins. FEBS Lett. 582: 2247-2251.
Ryan, K.S., C.J. Balibar, K.E. Turo, C.T. Walsh, and C.L. Drennan. (2008). The violacein biosynthetic enzyme VioE shares a fold with lipoprotein transporter proteins. J. Biol. Chem. 283: 6467-6475.
Sulzenbacher, G., S. Canaan, Y. Bordat, O. Neyrolles, G. Stadthagen, V. Roig-Zamboni, J. Rauzier, D. Maurin, F. Laval, M. Daffe, C. Cambillau, B. Gicquel, Y. Bourne, and M. Jackson. (2006). LppX is a lipoprotein required for the translocation of phthiocerol dimycocerosates to the surface of Mycobacterium tuberculosis. EMBO J. 25: 1436-1444.
Takeda, K., H. Miyatake, N. Yokota, S. Matsuyama, H. Tokuda, and K. Miki. (2003). Crystal structures of bacterial lipoprotein localization factors, LolA and LolB. EMBO J. 22: 3199-3209.
Tanaka S., S. Narita, and H. Tokuda. (2007). Characterization of the Pseudomonas aeruginosa Lol System as a Lipoprotein Sorting Mechanism. J. Biol. Chem. 282: 13379-13384.
Terada, M., T. Kuroda, S.I. Matsuyama, and H. Tokuda. (2001). Lipoprotein sorting signals evaluated as the LolA-dependent release of lipoproteins from the cytoplasmic membrane of Escherichia coli. J. Biol. Chem. 276: 47690-47694.
Watanabe, S., Y. Oguchi, N. Yokota, and H. Tokuda. (2007). Large-scale preparation of the homogeneous LolA lipoprotein complex and efficient in vitro transfer of lipoproteins to the outer membrane in a LolB-dependent manner. Protein. Sci. 16: 2741-2749.
Wilson, M.M. and H.D. Bernstein. (2015). Surface-Exposed Lipoproteins: An Emerging Secretion Phenomenon in Gram-Negative Bacteria. Trends Microbiol. [Epub: Ahead of Print]